Complex Mixtures
Homo sapiens, Comparative Toxicogenomics Database, MeSH D045424

Complex Mixtures results in decreased expression of mRNA:
- ALDH2, ANXA4, CALU, CTSD, EEF1D, PHB1, UCHL1, UQCRC1, VIM (PMID 23943255)

Complex Mixtures results in decreased expression of protein:
- EEF1D, ERO1A, IMMT, KRT1, KRT9, PHB1, UQCRC1, VIM (PMID 23943255)

Complex Mixtures results in increased expression of protein:
- ACTB, ALDH2, ANXA4, CTSD, TCP1, UCHL1 (PMID 23943255)

Complex Mixtures results in increased expression of mRNA:
- CYP1A1 (PMID 31559443)
- NUCB1 (PMID 23943255)

Complex Mixtures affects the expression of protein:
- VIM (PMID 23943255)

Effects on cell and tissue processes:
- Complex Mixtures results in increased apoptotic process, in A549 Cells (PMID 23943255)
- Complex Mixtures results in increased positive regulation of cell death, in Lung, Cell Line, Tumor (PMID 25289772)
- Complex Mixtures results in increased reactive oxygen species biosynthetic process, in A549 Cells (PMID 23943255)
